Type: protein
Organism: Homo sapiens

Targets:
- [this protein] up-regulates the quantity of sodium(1+) (chemical) by relocalization. PMID 31507243
- [this protein] down-regulates the quantity of hydron (chemical) by relocalization. PMID 31507243

Regulator: SLC9A2
Identifier: Q9UBY0
Protein name: Sodium/hydrogen exchanger 2